Text mining of the figure suggests these Homo sapiens genes: TXNIP, SRC, KLF2, NLRP3, VCAM1

Caption: Simplified illustration of TXNIP role in presumptive pathways involved in endothelial dysfunction. Endothelial dysfunction and pro-atherogenic phenotypes may rise from pro-inflammatory or aberrant proliferating signals. EC dysfunctions are more likely in vascular curvatures with disturbed laminar blood flow with high risk for atherosclerotic plaques development. TXNIP expression elevates in response to high glucose, oxidative stress, and also in sites of DSS in vascular tree and might directly contribute to pro-inflammatory signals and atherogenic changes through different pathways. TXNIP basically is well known to instigate NLRP3/IL-1β signaling as a pivotal inflammatory signal. Such locally inflammatory triggers might be amplified by DSS-induced VCAM-1 overexpression and subsequent monocyte adhesion which are dependent on TXNIP activity. Actin stress fibers and the linked intracellular signals may also be affected by TXNIP. ECs’ stress fibers are essential components to determine EC phenotype which in turn would affect major apoptotic and inflammatory pathways. Laminar shear stress in straight blood vessels makes ECs and their stress fibers align in the longitudinal direction of the vessels in a quiescence state. Appropriate formation and alignment of stress fibers are associated with the least JNK signaling and apoptosis in ECs. KLF-2 a well characterized anti-inflammatory checkpoint in ECs may also contribute to stress fiber formation and alignment. DSS-associated TXNIP overexpression may release pro-inflammatory effectors from KLF-2 and aggravate the appropriately designed actin fibers which in turn may escalate the inflammation through JNK activation. This might be augmented by TXNIP-induced Src phosphorylation and inhibition which correlates with less actin stress fiber formation. TXNIP may play different roles in EC abnormal proliferation and angiogenesis which besides its key pro-inflammatory roles may provide other prominent pathway to form atherosclerotic plaques along the vessels. Basically, TXNIP activity may result in suppression of VEGF transcripts through association with TRX which contributes to elevated endothelial VEGF levels. On the other side, it has been well documented that TXNIP is required for VEGF-R2 activation by VEGF and the consequent angiogenesis and EC proliferation. Nevertheless, concluding proliferative effects for TXNIP is hard to conclude, given TXNIP is extensively addressed as a component of combating against cancerous proliferation by inducing G0/G1 cell cycle arrest through different effectors like cycline-A. DSS, disturbed shear stress; TXNIP, thioredoxin-interacting protein; NLRP3, Nod-like receptor protein 3; IL-1β, interleukin-1-beta; JNK, c-Jun N-terminal kinases; VCAM-1, vascular cell adhesion protein 1; KLF-2, Kruppel-like factor 2
Paper: Thioredoxin-Interacting Protein (TXNIP) in Cerebrovascular and Neurodegenerative Diseases: Regulation and Implication. Sanaz Nasoohi, et al. Mol Neurobiol. 2018 Oct;55(10):7900-7920. PMC6388721, F3
Pathway figure: Simplified illustration of TXNIP role in presumptive pathways involved in endothelial dysfunction
